Target: HBP1
Organism: Homo sapiens
Identifier: O60381
Protein name: HMG box-containing protein 1

Regulation collected from pathway and interaction resources:
MAPK11 (Mitogen-activated protein kinase 11) activates HBP1 [BEL-Large-Corpus, PhosphoNetworks, PhosphoSite, SIGNOR, iPTMnet, phosphoELM; PMID 14612426]
MAPK14 (Mitogen-activated protein kinase 14) activates HBP1 [PhosphoSite, SIGNOR, iPTMnet, phosphoELM; PMID 14612426]
PIM1 (Serine/threonine-protein kinase pim-1) activates HBP1 [PhosphoSite, SIGNOR; PMID 28348080]
Signalling regulators without a cited paper, each inhibits HBP1: TP63 [Wang]
FOXO3 (Forkhead box protein O3) induces transcription of HBP1 [ARACNe-GTEx, TFactS, DoRothEA confidence A; PMID 12351634]
FOXP3 (Forkhead box protein P3) regulates transcription of HBP1 [HTRIdb; PMID 20554955]
MYC (Myc proto-oncogene protein) induces transcription of HBP1 [DoRothEA-A, HTRI, HTRIdb, RegNetwork, TRED, DoRothEA confidence A; PMID 12747840]
RB1 (Retinoblastoma-associated protein) induces transcription of HBP1 [TRRUST; PMID 16966377]
hsa-miR-155-5p targets the mRNA of HBP1 [miRTarBase; PMID 24675724]
hsa-miR-29a-3p targets the mRNA of HBP1 [miRTarBase; PMID 23541945]
hsa-miR-29b targets the mRNA of HBP1 [miRTarBase; PMID 31473844]
hsa-miR-3662 targets the mRNA of HBP1 [miRTarBase; PMID 34728806]
Phosphorylation at Ser372 by PIM1 [PhosphoSite, SIGNOR; PMID 28348080]
Phosphorylation at Ser380 by PIM1 [PhosphoSite, SIGNOR; PMID 28348080]
Phosphorylation at Ser402 by MAPK11 [BEL-Large-Corpus, KEA, PhosphoNetworks, SIGNOR, phosphoELM; PMID 14612426]; MAPK14 [PhosphoSite, SIGNOR; PMID 14612426]
Binding partners, no direction known: EWSR1 [HPRD, SPIKE; PMID 16713569]; KIFBP [HPRD, SPIKE; PMID 16713569]; RB1 [HINT, HPRD, Lit-BM-17; PMID 23859194, 9178770]; SIN3A [HPRD, Lit-BM-17; PMID 15235594]; SMAD1 [HPRD, SPIKE; PMID 15231748, 16713569]

Intercellular roles and location: intracellular